Reaction catalysed:
- Cleavage of the triple helix of collagen at about three-quarters of the length of the molecule from the N-terminus, at 775-Gly-|-Ile-776 in the alpha1(I) chain. Cleaves synthetic substrates and alpha-macroglobulins at bonds where P1' is a hydrophobic residue
Cofactors recorded on its proteins: Zn(2+) (10), Ca(2+) (9)

Swiss-Prot proteins (10 in 9 organisms):
- Aquarana catesbeiana (American bullfrog) (Rana catesbeiana): Q11133
- Bos taurus (Bovine): MMP1 (P28053)
- Chionoecetes opilio (Atlantic snow crab) (Cancer opilio): P34156
- Equus caballus (Horse): MMP1 (Q9XSZ5)
- Homo sapiens (Human): MMP1 (P03956)
- Mus musculus (Mouse): Mmp1a (Q9EPL5), Mmp1b (Q9EPL6)
- Oryctolagus cuniculus (Rabbit): MMP1 (P13943)
- Rattus norvegicus (Rat): Mmp1 (P81563)
- Sus scrofa (Pig): MMP1 (P21692)

This is EC 3.4.24.7, interstitial collagenase.
Other names: matrix metalloproteinase 1; vertebrate collagenase
Class: Hydrolases (EC 3.-.-.-) > Acting on peptide bonds (peptidases) (EC 3.4.-.-) > Metalloendopeptidases (EC 3.4.24.-)
Comments:
- The enzyme takes its name from substrates of the interstitial collagen group - types I, II and III, all of which are cleaved in the helical domain.
- alpha-macroglobulins are cleaved much more rapidly.
- The enzyme is widely distributed in vertebrate animals.
- Belongs to peptidase family M10B.
